Calcium Gluceptate Drug Metabolism Pathway (SMP0145439)

Organism: Homo sapiens
Category: Metabolic

Summary:
Gadoversetamide is a drug that is not metabolized by the human body as determined by current research and biotransformer analysis. Gadoversetamide passes through the liver and is then excreted from the body mainly through the kidney.

Proteins:
Solute carrier organic anion transporter family member 1B1 (SLCO1B1, Q9Y6L6)

Compounds and other labels in the diagram:
Calcium Gluceptate; Gadoversetamide; Liver

References:
PMID 29126136, PMID 10358072, PMID 10601278, PMID 10644574